Pathway figure: DEGs related to phenylalanine biosynthesis were mainly down-regulated in both the OE3 vs
Paper: Overexpression of Lol-miR11467 negatively affects osmotic resistance in Larix kaempferi 3 × L. gmelinii 9. Sufang Zhang, et al. BMC Plant Biol. 2025;25(NA). PMC12054245, F10
Candidate Homo sapiens genes, from OCR of the figure and alias matching: PAM, LRIT1, SHCBP1, COMT, BRD2, CGA, FSHB, CXCR1, LYST, CAD, DFFB, ACOD1, PTPRF

Caption: DEGs related to phenylalanine biosynthesis were mainly down-regulated in both the OE3 vs. CK and OE12 vs. CK. A simplified biosynthetic pathway representing the most common pathways of the three major lignin units and flavonoid biosynthesis. Heatmap of columns and rows represent samples and genes, respectively. PAL: phenylalanine ammonia lyase; C4H: coumarate-4-hydroxylase; 4CL: 4-coumarate CoA Ligase; COMT: caffeic acid O-methyltransferase; CCoAOMT: caffeoyl CoA O-methyltransferase; CCR: cinnamoyl-CoA reductase; CAD: cinnamyl alcohol dehydrogenase; POD: peroxidase; CHS: chalcone synthase; CHI: chalcone isomerase; F3H: Flavanone 3-hydroxylase; FLS: flavonol synthase; DFR: dihydroflavonol reductase; LAR: leucoanthocyanidin reductase; ANS: anthocyanidin synthase; ANR: anthocyanidin reductase; UFGT: UDP-glucoside: flavonoid glucosyltransferase
